NHERF1: pathway-derived functional interactions
Reactome functional interaction network. Organism: Homo sapiens.

NHERF1 inhibits (-) [inhibition] ARR3, ARRB2.
NHERF1 inhibits (-) and is acted on by [activation, inhibition] DNM1.
NHERF1 inhibits and is inhibited by (-) [inhibition, shared input] TBXA2R.
NHERF1 is acted on by [expression control] CTCF, HNF4A.
NHERF1 is functionally linked, without direction, to [same complex, same reaction] ADRB2, CCL11, EDN1.
NHERF1 is functionally linked, without direction, to [same complex, shared input] CCL4, F2, FLJ00404, GNA11, GNA14, GNA15, GNAQ, GNGT1, PDGFB, PDGFRB, PTEN.
NHERF1 is functionally linked, without direction, to [same complex] CDK4, CF, HEL-S-105, PRKAR1A, PRKAR2A, PRKAR2B.
NHERF1 is functionally linked, without direction, to [same reaction] RAC1.
NHERF1 is functionally linked, without direction, to [shared input] GNB5, GNG2.